Organism: Brucella ovis (strain ATCC 25840 / 63/290 / NCTC 10512)

Member: Elongation factor P, gene efp (BOV_1652), UniProt A5VS65
  Location: Cytoplasm
  Function: Involved in peptide bond synthesis. Stimulates efficient translation and peptide-bond synthesis on native or reconstituted 70S ribosomes in vitro. Probably functions indirectly by altering the affinity of the ribosome for aminoacyl-tRNA, thus increasing their reactivity as acceptors for peptidyl transferase.
  Evidence for the pathway: by sequence model

Pathway: polypeptide chain elongation (protein biosynthesis) in Brucella ovis (strain ATCC 25840 / 63/290 / NCTC 10512).
